Candidate Homo sapiens genes, from OCR of the figure and alias matching: ATR, PCNA, REV3L
Candidate Mus musculus genes, from OCR of the figure and alias matching: Atr, Pcna, Rev3l, Pol8

Caption: a Cells treated with cisplatin in a 3D context present significant induction of ATR-Chk1 pathway, which in turn is essential for REV3L upregulation, translesion DNA synthesis (TLS), and cellular survival. In contrast, b under two-dimensional-cultured conditions, no significant levels of p-Chk1 and REV3L induction were detected, leading to replication fork obstruction and elevated cellular sensitivity to this chemotherapy. Through a similar mechanism, blockage of cisplatin-mediated induction of ATR-Chk1 signaling, by co-treatment with VE-821, reverts the 3D-microenvironmet-associated resistance to cisplatin
Paper: ATR mediates cisplatin resistance in 3D-cultured breast cancer cells via translesion DNA synthesis modulation. Luciana Rodrigues Gomes, et al. Cell Death Dis. 2019 Jun;10(6):459. PMC6561919, F7
Pathway figure: ATR mediates cisplatin resistance in 3D-cultured breast cancer cells via translesion DNA synthesis modulation
